daidzin
organism not stated, Comparative Toxicogenomics Database, MeSH C013908

Daidzin results in decreased activity of protein:
- ALDH2 (PMID 25601988)
